# Cytochrome c oxidase subunit 1 (gene COXI, UniProt A5YMS1, BMDBP00035)

Organism: Bos taurus
Type: enzyme
General function: Energy production and conversion
Specific function: Cytochrome c oxidase is the component of the respiratory chain that catalyzes the reduction of oxygen to water. Subunits 1-3 form the functional core of the enzyme complex. CO I is the catalytic subunit of the enzyme. Electrons originating in cytochrome c are transferred via the copper A center of subunit 2 and heme A of subunit 1 to the bimetallic center formed by heme A3 and copper B.

## Associated metabolites
Copper; Iron; Heme

## Pathways
Energy metabolism; Oxidative phosphorylation